ethyl 2-amino-6-bromo-4-(1-cyano-2-ethoxy-2-oxoethyl)-4H-chromene-3-carboxylate
Bos taurus, Comparative Toxicogenomics Database, MeSH C456800

Effects on cell and tissue processes:
- ethyl 2-amino-6-bromo-4-(1-cyano-2-ethoxy-2-oxoethyl)-4H-chromene-3-carboxylate inhibits the reaction [ethyl 5-amino-6,7,8,9-tetrahydro-2-methyl-4-phenylbenzo(1,8)naphthyridine-3-carboxylate inhibits the reaction [Veratridine results in increased cell death]], in Adrenal Medulla, Chromaffin Cells, Cells, Cultured (PMID 15111641)
